Reaction: diphosphate (MNXM11) + neoabietadiene (MNXM5848) = (+)-copalyl diphosphate (MNXM738940)
Mass and charge balanced.

The same reaction in each source database:
- KEGG: Copalyl diphosphate <=> Neoabietadiene + Diphosphate
- MetaCyc: (+)-copalyl diphosphate => neoabietadiene + diphosphate
- Rhea: (+)-copalyl diphosphate = neoabietadiene + diphosphate
- ModelSEED: Copalyl diphosphate = PPi + H+ + Neoabietadiene

Names: (+)-copaly-diphosphate diphosphate-lyase (cyclizing, neoabietadiene-forming); ent-copalyl-diphosphate diphosphate-lyase [ent-abieta-8(14),12-diene-forming]; neoabietadiene synthase
EC numbers: 4.2.3.132 (neoabietadiene synthase)
Source identifiers: KEGG R06303, MetaCyc RXN-8512, Rhea 33987, ModelSEED rxn39684
MetaNetX MNXR110123
